cyclin-dependent kinase 5 activator 1
KEGG ortholog K11716
Symbol: CDK5R1

Pathways:
Alzheimer disease (map05010)
Pathways of neurodegeneration - multiple diseases (map05022)
Cocaine addiction (map05030)

Functional classification:
KEGG Orthology (KO) > Brite Hierarchies > Protein families: genetic information processing > Membrane trafficking
Membrane trafficking > Exocytosis > Calcium ion-dependent exocytosis > Kinases and associated proteins

Genes in model organisms:
Homo sapiens (human): CDK5R1
Mus musculus (house mouse): Cdk5r1
Drosophila melanogaster (fruit fly): Cdk5alpha
Caenorhabditis elegans (nematode): cdka-1
Rattus norvegicus (rat): Cdk5r1
Danio rerio (zebrafish): cdk5r1b, cdk5r1a, si:dkeyp-92c9.2

Cross-references:
GO: 0016534

References:
Tsai LH et al. p35 is a neural-specific regulatory subunit of cyclin-dependent kinase 5. Nature 371:419-23 (1994) PMID:8090221
Dhariwala FA and Rajadhyaksha MS. An unusual member of the Cdk family: Cdk5. Cell Mol Neurobiol 28:351-69 (2008) doi:10.1007/s10571-007-9242-1
Lopes JP and Agostinho P. Cdk5: multitasking between physiological and pathological conditions. Prog Neurobiol 94:49-63 (2011) doi:10.1016/j.pneurobio.2011.03.006
